# NorR regulon

Organism: Pseudomonas fluorescens Pf-5
Source: RegPrecise 3
Regulator type: Transcription factor
Regulation mode: activator (repressor)
Size: 4 genes in 3 operons
Method: comparative genomics reconstruction; positions are relative to the first gene's start codon

Regulated operons:
Operon norR
  Sites: TATAGTCATAAAGACACTC at -55 (score 4.9); TATAGTCATTAAGACACCA at -29 (score 5.3); TGGAGTCATTATGACTGCA at -10 (score 5.9)
  norR (PFL_5041): anaerobic nitric oxide reductase transcription regulator, Fis family
Operon PFL_3310-nnrS
  Sites: TGCAGTCATATTGACTGCG at -157 (score 5.5); GGCGGTCTTTATGACTTCT at -136 (score 4.9); TCTGGTCATAAAGACTCTT at -111 (score 4.7)
  PFL_3310: hypothetical protein
  nnrS (PFL_3309): NnrS protein involved in response to NO
Operon hmp
  Sites: TGCAGTCATAATGACTCCA at -165 (score 5.9); TGGTGTCTTAATGACTATA at -146 (score 5.3); GAGTGTCTTTATGACTATA at -120 (score 4.9)
  hmp (PFL_5040): Flavohemoprotein (Hemoglobin-like protein) (Flavohemoglobin) (Nitric oxide dioxygenase) (EC 1.14.12.17)

Biological process: Nitrosative stress response
Effector: Nitric oxide
Regulator family: Fis
Regulator locus tag: PFL_5041
Regulog: NorR - Pseudomonadaceae
